Drug: Caficrestat (USAN/INN)
KEGG drug D12390

## Properties
* Formula: C17H10F3N5O3S
* Exact mass: 421.0456
* Mol weight: 421.36

## Efficacy
* Aldose reductase inhibitor

## Targets
* AKR1B1

## Pathways of the targets
* Fructose and mannose metabolism (hsa00051)
* Galactose metabolism (hsa00052)
* Glycerolipid metabolism (hsa00561)

## Class
* Antidiabetic agent
* DG01882  Aldose reductase inhibitor

## Classification
* Drug groups > Antidiabetic agent > DG01882  Aldose reductase inhibitor
* Target-based classification of drugs > Enzymes > Oxidoreductases (EC1) > Dehydrogenases > AKR1B1

## Comment
* Treatment of Diabetic Cardiomyopathy

## Cross-references
* CAS: 1355612-71-3
* PubChem: 497620803
* PDB-CCD: XXQ[PDBj]
